Organism: Homo sapiens
Category: Drug Action

## Compounds and other labels in the diagram
Nimodipine

Pathway: Nimodipine Drug Metabolism Action Pathway (PW144518)